Inflammatory response pathway
Mus musculus pathway, WikiPathways WP458
This pathway was inferred from Homo sapiens pathway WP453(r21632)] with a 90% conversion rate.
Classified as: inflammatory response pathway

Inflammation is a protective response of cells to pathogens, infection or tissue damage. It involves the coordinated communication of different immune cells and blood vessels through an intricate cascade of molecular signals. Inflammation can cause fever, cardiovascular pathology, allergy anaphylaxis, fibrosis, autoimmunity, etc.

Steps of the pathway (the order is not curated; it follows the arrows of the diagram):
1. B-cell is linked to (IGHA2, IGHA1, IgM)
2. B-cell is linked to Il5ra
3. B-cell is linked to Il4ra
4. B-cell is linked to Cd40lg
5. B-cell is linked to (Cd86, Cd80)
6. Cd40lg is linked to Cd40
7. Cd40 is linked to TH-cell
8. TH-cell is linked to (Lck, Zap70)
9. TH-cell -> (Ifng, Il2, Il4, Il5)
10. TH-cell is linked to (Il2rb, Il2rg, Il2ra)
11. (Cd86, Cd80) is linked to Cd28
12. Cd28 is linked to TH-cell

Gene products (30): Cd86, Tnfrsf1b, Lamb2, Ifng, Thbs3, Vtn, Il2, Il4ra, Il2rb, Lck, Lamb1, Il2rg, Il4, Col3a1, Cd40, Col1a1, Lamc2, Col1a2, Cd28, Cd40lg, Tnfrsf1a, Fn1, Cd80, Il2ra, Lamc1, Zap70, Lama5, Thbs1, Il5, Il5ra

Diagram labels: Early Response; Inflammation; Fibroblast; Fibrotic Response; Blood or Lymph; Epithelium
Notes on components:
- IgM: MOUSE: K02138